Organism: Homo sapiens
Source: CORUM
Cell line: 293EBNA cells
Purification: coimmunoprecipitation
Reference: PMID 8637916

Subunits (2):
- VEGFA (vascular endothelial growth factor A): Vascular endothelial growth factor A, long form
- VEGFB (vascular endothelial growth factor B): Vascular endothelial growth factor B

Complex: VEGF165-VEGFB167 complex
Covalent dimerization of VEGF is required for its biological activity (PMID: 7806514). The ability of VEGF-B to heterodimerize with VEGF is consistent with the conservation of the eight cysteine residues involved in inter- and intramolecular disulfide bonding. The coexpression of VEGF-B and VEGF in many tissues suggests that VEGF-B167-VEGF heterodimers occur naturally. The formation and cell association of such heterodimers may affect the formation of VEGF homodimers and thus indirectly control release and bioavailability of VEGF (PMID: 8637916). VEGFB167 and VEGF165 are splice variants of VEGFB and VEGFA, respectively.
Synonyms: VEGF-A165-VEGF-B167 complex; VEGFA165-VEGFB167 complex
Functions: angiogenesis; vascular endothelial growth factor signaling pathway
